Organism: Homo sapiens
Source: CollecTRI2
Regulator class: candidate transcription cofactor
Content: signed links from curated resources and from text mining of abstracts (ExTRI2); counts in brackets are statements of an increase or a decrease

Activated targets (35):
- IL33 (interleukin 33): ExTRI2; PMID 23334847
- CYCS (cytochrome c, somatic): ExTRI2; PMID 29693750
- IL17A (interleukin 17A): ExTRI2; PMID 23918926, 37234102
- BCL2L11 (BCL2 like 11): ExTRI2 (3 up, 0 down); PMID 22914323, 29693750
- MET (MET proto-oncogene, receptor tyrosine kinase): ExTRI2; PMID 19595710
- BDNF (brain derived neurotrophic factor): ExTRI2; PMID 30243915
- PPP1R1B (protein phosphatase 1 regulatory inhibitor subunit 1B): ExTRI2; PMID 10217279
- PCK1 (phosphoenolpyruvate carboxykinase 1): ExTRI2; PMID 25888638
- MIR200A (microRNA 200a): ExTRI2; PMID 28057023
- IRF4 (interferon regulatory factor 4): ExTRI2; PMID 23918926
- YAP1 (Yes1 associated transcriptional regulator): ExTRI2 (5 up, 0 down); PMID 34055807, 34521817
- PTPA (protein phosphatase 2 phosphatase activator): ExTRI2 (4 up, 2 down); PMID 27013170, 11129046, 22583922, 22253878, 22732552, 20157245, 16682503
- BAK1 (BCL2 antagonist/killer 1): ExTRI2; PMID 29693750
- HDAC4 (histone deacetylase 4): ExTRI2; PMID 8709290
- IL9 (interleukin 9): ExTRI2; PMID 32620893
- DUSP1 (dual specificity phosphatase 1): ExTRI2; PMID 20100830
- VDAC1 (voltage dependent anion channel 1): ExTRI2; PMID 33912173
- CDK1 (cyclin dependent kinase 1): ExTRI2; PMID 36734965
- NR3C1 (nuclear receptor subfamily 3 group C member 1): ExTRI2; PMID 28827617
- GSK3A (glycogen synthase kinase 3 alpha): ExTRI2; PMID 35522199
- IL2RB (interleukin 2 receptor subunit beta): ExTRI2 (2 up, 0 down); PMID 30912768
- BCL2L1 (BCL2 like 1): ExTRI2; PMID 29693750
- CREB1 (cAMP responsive element binding protein 1): ExTRI2; PMID 19324884
- NDN (necdin, MAGE family member): ExTRI2; PMID 31433978
- SERPINE1 (serpin family E member 1): ExTRI2; PMID 16476420
- MLXIPL (MLX interacting protein like): ExTRI2; PMID 21215280, 23266705
- CXADRP1 (CXADR pseudogene 1): ExTRI2; PMID 28265001
- MCL1 (MCL1 apoptosis regulator, BCL2 family member): ExTRI2; PMID 29693750
- ERN1 (endoplasmic reticulum to nucleus signaling 1): ExTRI2; PMID 23942232
- HSPA1B (heat shock protein family A (Hsp70) member 1B): ExTRI2; PMID 21325828
- FOXP3 (forkhead box P3): ExTRI2 (5 up, 0 down); PMID 30912768, 32598969, 37234102
- IL25 (interleukin 25): ExTRI2; PMID 23334847
- FOXO3 (forkhead box O3): ExTRI2 (2 up, 0 down); PMID 22914323, 19029949
- CD70 (CD70 molecule): ExTRI2; PMID 23775084
- PINK1 (PTEN induced kinase 1): ExTRI2; PMID 33912173

Repressed targets (84):
- HAS2 (hyaluronan synthase 2): ExTRI2; PMID 26548718
- MFN1 (mitofusin 1): ExTRI2; PMID 26732598
- VIM (vimentin): ExTRI2 (0 up, 2 down); PMID 27974994, 34629746
- FOXO1 (forkhead box O1): ExTRI2; PMID 24329853
- PNP (purine nucleoside phosphorylase): ExTRI2; PMID 32161189
- CCL11 (C-C motif chemokine ligand 11): ExTRI2; PMID 24388637
- EPHB2 (EPH receptor B2): ExTRI2; PMID 18332424
- PDCD10 (programmed cell death 10): ExTRI2; PMID 34521817
- LCAT (lecithin-cholesterol acyltransferase): ExTRI2; PMID 35235770
- CDKN1A (cyclin dependent kinase inhibitor 1A): ExTRI2 (1 up, 1 down); PMID 36136269
- BASP1 (brain abundant membrane attached signal protein 1): ExTRI2; PMID 33615732
- CRYAB (crystallin alpha B): ExTRI2; PMID 34425033
- SPAG9 (sperm associated antigen 9): ExTRI2 (0 up, 2 down); PMID 34629746
- RPS3 (ribosomal protein S3): ExTRI2; PMID 19458393
- PTPN11 (protein tyrosine phosphatase non-receptor type 11): ExTRI2; PMID 12856723
- CTNNB1 (catenin beta 1): ExTRI2 (1 up, 1 down); PMID 31521663, 29986744
- FMR1 (fragile X messenger ribonucleoprotein 1): ExTRI2; PMID 18474609
- MMP9 (matrix metallopeptidase 9): ExTRI2 (0 up, 2 down); PMID 28239848, 30152844
- PPM1A (protein phosphatase, Mg2+/Mn2+ dependent 1A): ExTRI2; PMID 9688543
- FIS1 (fission, mitochondrial 1): ExTRI2; PMID 26732598
- DNMT1 (DNA methyltransferase 1): ExTRI2; PMID 23775084
- RB1 (RB transcriptional corepressor 1): ExTRI2; PMID 25007270
- MAP4K4 (mitogen-activated protein kinase kinase kinase kinase 4): ExTRI2; PMID 36207400
- JUN (Jun proto-oncogene, AP-1 transcription factor subunit): ExTRI2; PMID 28057023
- CFL1 (cofilin 1): ExTRI2 (1 up, 1 down); PMID 37361221
- PTTG1 (PTTG1 regulator of sister chromatid separation, securin): ExTRI2; PMID 21383018
- OPA1 (OPA1 mitochondrial dynamin like GTPase): ExTRI2; PMID 26732598
- CCND1 (cyclin D1): ExTRI2; PMID 16964287
- JUNB (JunB proto-oncogene, AP-1 transcription factor subunit): ExTRI2; PMID 9366390
- PRKDC (protein kinase, DNA-activated, catalytic subunit): ExTRI2 (1 up, 1 down); PMID 19794960
- PRKAA1 (protein kinase AMP-activated catalytic subunit alpha 1): ExTRI2 (0 up, 2 down); PMID 28438603
- SMAD2 (SMAD family member 2): ExTRI2; PMID 30593560
- MAPK8 (mitogen-activated protein kinase 8): ExTRI2; PMID 19038359
- H2AX (H2A.X variant histone): ExTRI2; PMID 37373296
- CDH1 (cadherin 1): ExTRI2; PMID 34629746
- TH (tyrosine hydroxylase): ExTRI2 (0 up, 2 down); PMID 24117685, 17507557
- MAP2 (microtubule associated protein 2): ExTRI2; PMID 25589718
- IFNG (interferon gamma): ExTRI2; PMID 26683421
- DDIT3 (DNA damage inducible transcript 3): ExTRI2; PMID 33288253
- SNAI1 (snail family transcriptional repressor 1): ExTRI2; PMID 34629746
- IL1B (interleukin 1 beta): ExTRI2; PMID 32989094
- PRKCA (protein kinase C alpha): ExTRI2; PMID 29416710, 11156956, 18174170
- TCF3 (transcription factor 3): ExTRI2 (1 up, 1 down); PMID 20219523
- MYC (MYC proto-oncogene, bHLH transcription factor): ExTRI2 (1 up, 2 down); PMID 29986744, 30021885
- BAX (BCL2 associated X, apoptosis regulator): ExTRI2 (1 up, 1 down); PMID 34425033, 34629746, 29693750
- HDAC2 (histone deacetylase 2): ExTRI2 (1 up, 1 down); PMID 30050113
- PIM1 (Pim-1 proto-oncogene, serine/threonine kinase): ExTRI2; PMID 12473674
- CRMP1 (collapsin response mediator protein 1): ExTRI2; PMID 26732598
- IL2 (interleukin 2): ExTRI2 (0 up, 4 down); PMID 25253569, 16224536, 30912768
- FBXO43 (F-box protein 43): ExTRI2; PMID 21383018
- MMP2 (matrix metallopeptidase 2): ExTRI2 (0 up, 2 down); PMID 19324884, 30152844
- AKT1 (AKT serine/threonine kinase 1): ExTRI2 (3 up, 10 down); PMID 29914877, 18042541, 20138402, 19692121, 26308070, 15342371, 26876205, 28382174 and 7 more
- CTSS (cathepsin S): ExTRI2 (0 up, 2 down); PMID 30641028
- MAPK14 (mitogen-activated protein kinase 14): ExTRI2; PMID 15316034, 19038359
- SOX9 (SRY-box transcription factor 9): ExTRI2; PMID 29101268
- SPHK1 (sphingosine kinase 1): ExTRI2 (1 up, 2 down); PMID 18852266
- CXCL3 (C-X-C motif chemokine ligand 3): ExTRI2; PMID 24388637
- GSK3B (glycogen synthase kinase 3 beta): ExTRI2; PMID 23354687
- CCDC88A (coiled-coil and HOOK domain protein 88A): ExTRI2; PMID 30935690
- APP (amyloid beta precursor protein): ExTRI2; PMID 37309219
- NOS2 (nitric oxide synthase 2): ExTRI2; PMID 20200403
- BCAR1 (BCAR1 scaffold protein, Cas family member): ExTRI2; PMID 11593413
- FOS (Fos proto-oncogene, AP-1 transcription factor subunit): ExTRI2 (1 up, 1 down); PMID 9819441, 16224536
- IL23A (interleukin 23 subunit alpha): ExTRI2; PMID 22036952
- TNF (tumor necrosis factor): ExTRI2 (0 up, 2 down); PMID 32989094, 27799315
- IL6 (interleukin 6): ExTRI2 (0 up, 2 down); PMID 17055456, 32989094
- IRF3 (interferon regulatory factor 3): ExTRI2 (0 up, 2 down); PMID 24726876
- CYBB (cytochrome b-245 beta chain): ExTRI2; PMID 31393787
- BCL2 (BCL2 apoptosis regulator): ExTRI2 (1 up, 1 down); PMID 29693750, 34629746
- SMAD3 (SMAD family member 3): ExTRI2 (1 up, 1 down); PMID 30593560, 32896083
- YBX1 (Y-box binding protein 1): ExTRI2; PMID 31387591
- HMGB1 (high mobility group box 1): ExTRI2; PMID 23782844
- CDH2 (cadherin 2): ExTRI2; PMID 34629746
- GDF9 (growth differentiation factor 9): ExTRI2; PMID 35728284
- CCNB1 (cyclin B1): ExTRI2 (0 up, 2 down); PMID 21383018
- NOS3 (nitric oxide synthase 3): ExTRI2 (0 up, 4 down); PMID 16269657, 17255104, 22586587
- MFN2 (mitofusin 2): ExTRI2; PMID 26732598
- SRC (SRC proto-oncogene, non-receptor tyrosine kinase): ExTRI2 (1 up, 1 down); PMID 20385765, 20615878
- MAP2K3 (mitogen-activated protein kinase kinase 3): ExTRI2; PMID 18299321
- SIGMAR1 (sigma receptor chaperone 1): ExTRI2; PMID 26732598
- TP53 (tumor protein p53): ExTRI2 (1 up, 1 down); PMID 20138402, 35881220, 34425033
- SYN1 (synapsin I): ExTRI2; PMID 25589718
- CCL20 (C-C motif chemokine ligand 20): ExTRI2 (1 up, 1 down); PMID 24388637, 23334847
- MAPK1 (mitogen-activated protein kinase 1): ExTRI2 (2 up, 3 down); PMID 26308070, 28819544, 15894174, 20636478, 23995664, 28167675

Targets with no sign in the literature, given a positive sign by the database's default rules (31):
- BMP15 (bone morphogenetic protein 15): ExTRI2; PMID 35728284
- PRMT1 (protein arginine methyltransferase 1): ExTRI2; PMID 16306605
- PRKAA2 (protein kinase AMP-activated catalytic subunit alpha 2): ExTRI2; PMID 20224005
- RAP1GAP (RAP1 GTPase activating protein): ExTRI2; PMID 36351540
- PPP2R1B (protein phosphatase 2 scaffold subunit Abeta): ExTRI2; PMID 14767517
- ANO1 (anoctamin 1): ExTRI2; PMID 31461344
- TGOLN2 (trans-golgi network protein 2): ExTRI2; PMID 11148133
- IRAK1 (interleukin 1 receptor associated kinase 1): ExTRI2; PMID 21708940
- FYN (FYN proto-oncogene, Src family tyrosine kinase): ExTRI2; PMID 33380425
- STAT6 (signal transducer and activator of transcription 6): ExTRI2; PMID 12426308
- IGF2R (insulin like growth factor 2 receptor): ExTRI2; PMID 11148133
- SH3KBP1 (SH3 domain containing kinase binding protein 1): ExTRI2; PMID 27334924
- MTOR (mechanistic target of rapamycin kinase): ExTRI2; PMID 29416710
- SLC5A7 (solute carrier family 5 member 7): ExTRI2; PMID 15064333
- CLU (clusterin): ExTRI2; PMID 25343293
- CALCA (calcitonin related polypeptide alpha): ExTRI2; PMID 22310722
- LRRK2 (leucine rich repeat kinase 2): ExTRI2; PMID 34144124
- EP300 (EP300 lysine acetyltransferase): ExTRI2; PMID 34425033
- GAPDH (glyceraldehyde-3-phosphate dehydrogenase): ExTRI2; PMID 21215280
- PTGDR (prostaglandin D2 receptor): ExTRI2; PMID 9271121
- PXN (paxillin): ExTRI2; PMID 15554394
- SLC9A3 (solute carrier family 9 member A3): ExTRI2; PMID 17540780
- MAPT (microtubule associated protein tau): ExTRI2; PMID 21098287
- IL10 (interleukin 10): ExTRI2; PMID 30838865
- SP7 (Sp7 transcription factor): ExTRI2; PMID 28241467
- SCN5A (sodium voltage-gated channel alpha subunit 5): ExTRI2; PMID 30602331
- RASGRP2 (RAS guanyl releasing protein 2): ExTRI2; PMID 36351540
- RPS6KB1 (ribosomal protein S6 kinase B1): ExTRI2; PMID 15796902
- CXCR2 (C-X-C motif chemokine receptor 2): ExTRI2; PMID 11278485
- PLN (phospholamban): ExTRI2; PMID 28526544
- INA (internexin neuronal intermediate filament protein alpha): ExTRI2; PMID 30602331

Regulator: PPP2CA (protein phosphatase 2 catalytic subunit alpha)
